Text mining of the figure suggests these Homo sapiens genes: BCR, CD5, CD22, CD19, LYN, MYD88, BTK, BLNK, PLCG2, CD86, CD69, CD80, CARD11, MALT1, BCL10

Caption: Overview of BTK signaling pathway highlighting the downstream signaling cascade and intracellular signaling pathway blockade [3]
Paper: Bruton’s Tyrosine Kinase Inhibitors: Recent Updates. Amneh Fares, et al. Int J Mol Sci. 2024 Feb;25(4). PMC10889086, F1
Pathway figure: Bruton’s Tyrosine Kinase Inhibitors: Recent Updates
